Reaction: L-methionine S-oxide (MNXM1364200) + NADP(+) (MNXM5) + H2O (WATER) = H(+) (MNXM1) + O2 (MNXM735438) + NADPH (MNXM738702) + L-methionine (MNXM738804)
Mass and charge balanced.

The same reaction in each source database:
- SABIO-RK: H+ + L-Methionine + NADPH + O2 = H2O + NADP+ + L-Methionine S-oxide

Names: flavin-containing monooxygenase
EC numbers: 1.14.13.8 (flavin-containing monooxygenase)
Source identifiers: SABIO-RK 11501
MetaNetX MNXR130552
